Organisms with evidence: Pseudomonas putida, Antirrhinum majus, Arabidopsis thaliana
Source: MetaCyc
The source copy stores no step order; order and directions below are inferred from shared metabolites.

Reactions in order:
1. (R)-mandelate => (S)-mandelate (EC 5.1.2.2)
   enzyme: mandelate racemase [Pseudomonas putida], encoded by mdlA (P11444); inhibited by alpha-phenylglycidate (allosteric)
2. (S)-mandelate + an oxidized unknown electron carrier => phenylglyoxylate + a reduced unknown electron carrier (EC 1.1.99.31)
   enzyme: (S)-2-hydroxy-2-phenylacetate:acceptor 2-oxidoreductase [Pseudomonas putida], encoded by mdlB (P20932); cofactors: FMN; located in membrane
3. phenylglyoxylate + H+ => benzaldehyde + CO2 (EC 4.1.1.7)
   enzyme: benzoylformate carboxy-lyase [Pseudomonas putida], encoded by mdlC (P20906)
4. benzaldehyde + H2O + NAD+ <=> benzoate + NADH + 2 H+ (EC 1.2.1.28)
   enzyme: benzaldehyde dehydrogenase, gene not recorded; inhibited by Cu2+
   enzyme: benzaldehyde dehydrogenase [Pseudomonas putida], encoded by ntnC (O52642), xylC (P43503)
   enzyme: benzaldehyde dehydrogenase, gene not recorded; inhibited by benzaldehyde
   enzyme: 4-hydroxybenzaldehyde dehydrogenase [Antirrhinum majus], encoded by BALDH
   enzyme: 4-hydroxybenzaldehyde dehydrogenase [Arabidopsis thaliana], encoded by AAO4
5. benzaldehyde + H2O + NADP+ => benzoate + NADPH + 2 H+ (EC 1.2.1.7)
   enzyme: NADP+-benzaldehyde dehydrogenase [Pseudomonas putida], encoded by mdlD (Q84DC3)
   follows step 3

Genes (8): mdlA, mdlB, mdlC, ntnC, xylC, BALDH, AAO4, mdlD

Pathway name: mandelate degradation I

Identifier: PWY-1501
Pathway class: Mandelate Degradation
Part of: superpathway of aromatic compound degradation via 3-oxoadipate; superpathway of aromatic compound degradation via 2-hydroxypentadienoate; mandelate degradation to acetyl-CoA
Expected taxonomic range: Pseudomonadota
Key reactions: (S)-2-hydroxy-2-phenylacetate:acceptor 2-oxidoreductase
